Pathway figure: Signaling cascades involving Gcn4
Paper: Unraveling condition-dependent networks of transcription factors that control metabolic pathway activity in yeast. Sarah-Maria Fendt, et al. Mol Syst Biol. 2010;6:432-432. PMC3010106, F7

Caption: Signaling cascades involving Gcn4. Known signaling cascade involving Gcn4 (; ; ) and the here revealed Gcn4 signaling cascade of TCA cycle gene expression.
